Pathway figure: NOTCH1, GATA3, and c-MYC in T Cell Non-Hodgkin Lymphomas
Paper: The Role of NOTCH1, GATA3, and c-MYC in T Cell Non-Hodgkin Lymphomas. Mutaz Jamal Al-Khreisat, et al. Cancers (Basel). 2022 Jun;14(11):2799. PMC9179380, F2
Possible Homo sapiens genes, matched automatically to the figure's text: FLT3, KIT, CD4, RAG2, RAG1, CD44, C2, FAS, C3, C5, FOXP3, C6

Caption: Niche of T cell selection and development. (a) In bone marrow (BM) hematopoietic stem cells differentiate to multipotent progenitor (MPP) that subsequently derived to subset called early lymphoid progenitors (ELP) or lymphoid primed multipotent progenitors (LMPP). LMPP differentiate into further downstream developmental stages, common lymphoid progenitor (CLP) that migrates from the bone marrow compartments into thymus through blood stream via the action of chemokines, cell adhesion molecules, and CCL25/CCR9, CCL19-CCL21/CCR7 receptors; (b) Cortical DP cells that express αβTCR interacting with MHC molecules presenting on edoncortical thymic epithelial cells (cTECs), receive critical survival signals that are required to further process of differentiation. In other words, T cells election and acquisition of MHC restrictions referred to as positive selection. Double positive (DP) cells begin expressing the chemokine receptor CCR7 and migrate to the thymic medulla. In the medulla, TCRs-DP T cells interact with antigen-presenting cells, such as mTECs and dendritic cells, and differentiate into CD4 or CD8 single-positive (SP). The interactions of high-affinity T cells TCRs to self-peptide MHC, normally result in either deleted of autoreactive cells by apoptosis that referred to negative selection or destined to become regulatory T cells through undergoing agonist selections; (c) Phases of early T cell development. ETPs in thymus undergo three distinct phases based on the status of T lineage commitment and NOTCH dependency; (c.1) Thymus stroma secrets cytokines that act as transcriptional factors include IL-7, FLT3, and cKit. These cytokines initiate the expression of some genes, such as GATA3, Hes1, and Tcf, through activation of NOTCH signalling pathway; (c.2) these genes beside RUNX1 promote expansion of pre-commitment precursor as well as turn on transcriptional repressor Bcl11b in the late DN2a; (c.3) T cell passes from cell commitment and characterized with NOTCH-dependent, slow proliferation and TCR rearrangement. BCL11B turns on leads to c-Kit down-regulation, IL-7R signalling desensitization by E proteins, and DN2b cells survival become strictly NOTCH-dependent. E protein-dependent genes are recombination activating gene 1 (Rag1), Rag2, as well as Ptcra (encoding pre-TCRɑ), Cd3e (encoding CD3), and TCRβ (or TCRϒ and TCRδ) gene rearrangement; (c.4) Achieved V(D)J rearrangement for the TCRβ gene, express pre-TCR and the cells proceed to the DN3b stage after completion of β-selection, followed by transition into DN3/4 and cells gaining ability to receive signals through pre-TCR, transition from Notch-dependent to Notch-independent and leads to rapidly turning off Notch target genes and IL-7R expression; (c.5) Cells transition into DP (CD4+ CD8+); (c.6) TCRα gene in DP rearrangement differentiates into SP cells, expressing ɑβTCR, by the action of chemokine signalling, such as CXCL12/CXCR4, and up-regulation of new transcription factors; IKZF3 (Aiolos) and RORϒt.
